Pathway figure: Diagram of IND and INR biosynthesis pathway (Wang et al
Paper: Enhancement of indigotin and indirubin production in root cultures of Isatis species by H2O2: biochemical and molecular responses. İlknur Albayrak, et al. Sci Rep. 2025;15(NA). PMC12479815, F1

Caption: Diagram of IND and INR biosynthesis pathway (Wang et al.36)
